delta5-eicosenoyl-CoA (cpd25078) in ModelSEED biochemistry

formula C41H68N7O17P3S, charge -4, mass 1059.0; SMILES CCCCCCCCCCCCCC/C=C\CCCC(=O)SCCNC(=O)CCNC(=O)[C@H](O)C(C)(C)COP(=O)([O-])OP(=O)([O-])OC[C@H]1O[C@@H](n2cnc3c(N)ncnc32)[C@H](O)[C@@H]1OP(=O)([O-])[O-]; InChIKey BSDNSNWHAZZYHM-KMYHARBQSA-J

Synonyms: (5Z)-eicosenoyl-CoA; (5Z)-eicosenoyl-CoA(4-); (5Z)-icos-5-enoyl-CoA; (5Z)-icosenoyl-CoA; (Z)-eicos-5-enoyl-CoA(4-); (Z)-icos-5-enoyl-CoA(4-); delta5-icosenoyl-CoA

MetaCyc CPD-8171; ChEBI 85268

Formed in:
- Icosanoyl-CoA <=> 2 H+ + delta5-eicosenoyl-CoA (rxn24873)
- O2 + 2 H+ + Icosanoyl-CoA + 2 FERROCYTOCHROME-B5 <=> 2 H2O + delta5-eicosenoyl-CoA + 2 FERRICYTOCHROME-B5 (rxn47634, EC 1.14.19.10)
- O2 + 2 H+ + Icosanoyl-CoA + 2 Fe(II)-[cytochrome b5] <=> 2 H2O + delta5-eicosenoyl-CoA + 2 Fe(III)-[cytochrome b5] (rxn52091)